Ortholog: germination-specific cysteine protease 1
KEGG ortholog K25899
Symbol: GCP1, RDL1
EC: 3.4.22.-

Functional classification
  KEGG Orthology (KO) > Brite Hierarchies > Protein families: metabolism > Peptidases and inhibitors
  Peptidases and inhibitors > Cysteine peptidases > Family C1: papain family

Genes in model organisms
  Arabidopsis thaliana (thale cress): CP1

References
  Tsuji A et al. Enzymatic characterization of germination-specific cysteine protease-1 expressed transiently in cotyledons during the early phase of germination. J Biochem 153:73-83 (2013) PMID:23112094
